Pathway: chorismate biosynthesis
Organism: Acaryochloris marina (strain MBIC 11017)

Class: Metabolic intermediate biosynthesis

Sub-pathway: chorismate from D-erythrose 4-phosphate and phosphoenolpyruvate
Step 2 of 7: 3-dehydroquinate synthase, gene aroB (AM1_5373), UniProt B0CBS9, EC 4.2.3.4
  7-phospho-2-dehydro-3-deoxy-D-arabino-heptonate = 3-dehydroquinate + phosphate [RHEA:21968]
  Cofactors: Co(2+), Zn(2+), NAD(+)
  Location: Cytoplasm
  Function: Catalyzes the conversion of 3-deoxy-D-arabino-heptulosonate 7-phosphate (DAHP) to dehydroquinate (DHQ).
  Evidence for the pathway: by sequence model
Step 3 of 7: 3-dehydroquinate dehydratase, gene aroQ (AM1_1943), UniProt B0CEJ4, EC 4.2.1.10
  3-dehydroquinate = 3-dehydroshikimate + H2O [RHEA:21096]
  Evidence for the pathway: by sequence model
Step 6 of 7: 3-phosphoshikimate 1-carboxyvinyltransferase, gene aroA (AM1_2309), UniProt B0C218, EC 2.5.1.19
  3-phosphoshikimate + phosphoenolpyruvate => 5-O-(1-carboxyvinyl)-3-phosphoshikimate + phosphate [RHEA:21256]
  Location: Cytoplasm
  Evidence for the pathway: by sequence model
Step 7 of 7: Chorismate synthase, gene aroC (AM1_1139), UniProt B0C2W2, EC 4.2.3.5
  5-O-(1-carboxyvinyl)-3-phosphoshikimate = chorismate + phosphate [RHEA:21020]
  Cofactors: FMNH2
  Function: Catalyzes the anti-1,4-elimination of the C-3 phosphate and the C-6 proR hydrogen from 5-enolpyruvylshikimate-3-phosphate (EPSP) to yield chorismate, which is the branch point compound that serves as the starting substrate for the three terminal pathways of aromatic amino acid biosynthesis. This reaction introduces a second double bond into the aromatic ring system.
  Evidence for the pathway: by sequence model
